Data on one enzyme class from the literature (BRENDA) (part 10 of 18)
Reaction: selective cleavage of Arg-/-Thr and then Arg-/-Ile bonds in prothrombin to form thrombin

Inhibitors (-) (continued):
- platelet factor 4 (upon preincubation with factor Xa and heparin, platelet factor 4 at about 250 nM decreases the kcat of peptide substrate S2765 hydrolysis about fivefold and that of prothrombin activation about 25fold. In the presence of saturating fVa, inhibition of factor Xa by platelet factor is abolished, while in the presence of limiting factor Va, platelet factor 4 alters the interaction of factor Xa with factor Va. High concentrations of platelet factor 4 restore factor Xa activity toward peptide S2765 and prothrombin, indicating a dual effect of platelet factor 4 on factor Xa activities. Heparin is required to promote the formation of an fXaPF4 complex); Homo sapiens [Fiore 2009]
- PMSF (complete inhibition of factor Xa and 5% inhibition of prothrombinase complex activity at 1 mM); Mus musculus [Chan 2002]
- propan-2-yl 4-[(3-chloro-1H-indol-6-yl)sulfonyl]-1-[[1-(1-methyl-6-oxo-1,6-dihydropyridazin-3-yl)piperidin-4-yl]methyl]-6-oxopiperazine-2-carboxylate; Homo sapiens [de Candia 2009a]
- protein inhibitor C (presence of heparin enhances inhibition up to 42fold in the presence of a physiological Ca2+ concentration. In the absence of Ca2+, no enhancement of inhibition is observed); Homo sapiens [Sun 2009]
- protein NAP (a known nematode anticoagulant protein/peptide); Homo sapiens [Gan 2009]
- protein S (protein S counteracted the inhibition of activated factor V by FXa of the Arg506 cleavage, leading to 50% reduced activity, whereas protein S and FXa yielded a 3fold additive stimulatory effect of the cleavage at Arg306, annihilation of the FXa protection of the Arg506 cleavage by protein S is due to an enhanced rate of Arg506 cleavage of FVa not bound to FXa, resulting in depletion of free FVa and dissociation of FXa-FVa complexes); Homo sapiens [Norstrom 2006]
- protein Z-dependent protease inhibitor (ZPI, UniProt ID Q9UK55, a member of the serpin superfamily of protease inhibitors, ZPI can produce rapid inhibition of FXa in the presence of the not-essential cofactor protein Z, negatively charged phospholipids and Ca2+ ions, mechanism. Generation of a three-dimensional structural model of the Michaelis complex of human ZPI/FXa using homology modeling, protein-protein docking and molecular dynamics simulation methods, overview); Homo sapiens [Chandrasekaran 2009]
- protein Z-dependent protease inhibitor (inhibition by branched pathway acyl-intermediate trapping mechanism. Reaction proceeds by the initial assembly of a membrane-associated protein Z-protein Z-dependent protease inhibitor-factor Xa Michaelis complex followed by conversion to a stable protein Z-dependent protease inhibitor-factor Xa complex. Assembly of the Michaelis complex is rate-limiting. For every factor Xa molecule inhibited, two inhibitor molecules are cleaved. Protein Z dissociates from protein Z-dependent inhibitor once a stable complex with factor Xa is formed. It acts catalytically to accelerate the membrane-dependent protein Z-dependent protease-factor Xa reaction); Homo sapiens [Huang 2008]
- ProTS195A (the prothrombin mutant also does inhibit thrombin generation, but with a much smaller effect compared to that with FPR-ProT); Homo sapiens [Kroh 2011]
- razaxaban; Homo sapiens [Fevig 2006, Smallheer 2008, Quan 2010]
- razaxaban (i.e. BMS-561389); Homo sapiens [Pinto 2006]
- razaxaban (i.e. DPC-906); Homo sapiens [de Candia 2009a]
- recombinant tick saliva anticoagulant protein; Homo sapiens [Verhoef 2017]
- rivaroxaban; Homo sapiens, Mus musculus [Young 2011, Ishihara 2015, Bukowska 2013, Dhar 2018, Yang 2015, Ilin 2019, Verhoef 2017]
- rivaroxaban (a direct oral factor Xa inhibitor); Homo sapiens [Steffel 2009]
- rivaroxaban (an oral direct factor Xa inhibitor, in advanced development as an alternative to warfarin for the prevention and treatment of thromboembolic disorders); Homo sapiens [Rauch 2010]
- rivaroxaban (an oral inhibitor, safety, pharmacokinetics and pharmacodynamics of single/multiple doses of the oral, direct factor Xa inhibitor rivaroxaban in healthy male Chinese individuals, overview); Homo sapiens [Zhao 2009]
- rivaroxaban (efficacy and safety in oral application, overview); Homo sapiens [Perzborn 2009]
- rivaroxaban (i.e. 5-chloro-N-({(5S)-2-oxo-3-[4-(3-oxo-4-morpholinyl)phenyl]-1,3-oxazolidin-5-yl}methyl)-2-thiophene-carboxamide or BAY 597939, an oral, direct factor Xa inhibitor for the prevention and treatment of thromboembolic disorders, in vitro metabolism and pathways, detailed overview); Canis lupus familiaris, Homo sapiens, Rattus norvegicus [Lang 2009]
- rivaroxaban (i.e. 5-chloro-N-[[(2S)-2-oxo-3-[4-(3-oxomorpholin-4-yl)phenyl]-1,3-oxaziolidin-5-yl]methyl]thiophene-2-carboxamide, an small molecule oral factor Xa inhibitor, binds factor Xa rapidly and reversibly, mode of binding, pharmacodynamics and pharmacokinetics, overview); Homo sapiens [Perzborn 2010]
- rivaroxaban (i.e. BAY 59-7939, a xaban, specific for factor Xa); Homo sapiens [de Candia 2009a]
- rivaroxaban (i.e. BAY 59-7939, requires oraladministration. It is absorbed in the gastrointestinal tract, is primarily excreted by the kidneys, and has a bioavailability of more than 80%, and bleeding rates of 4.3-10.2%); Homo sapiens [Imberti 2009]
- rivaroxaban (i.e. Xarelto); Homo sapiens [Zikria 2009]
- rivaroxaban (sensitive and specific quantification in human plasma by high-performance liquid chromatography-tandem mass spectrometry. Concentrations between 0.5 and 500 micrograms per liter can be detected. Inter-assay precision is below 7.4% and inter-assay accuracy is between 96.3% and 102.9%); Homo sapiens [Rohde 2008]
- rivaroxaban i.e. 5-chloro-N-({(5S)-2-oxo-3-[4-(3-oxo-4-morpholinyl)phenyl]-1,3-oxazolidin-5-yl}methyl)-2-thiophene-carboxamide or BAY 597939, an oral, direct factor Xa inhibitor for the prevention and treatment of thromboembolic disorders, in vitro metabolism and pathways, detailed overview; Canis lupus familiaris, Homo sapiens, Rattus norvegicus [Weinz 2009]
- RNA11F7t (a RNA aptamer, that is selected from a combinatorial library based on its ability to bind factor Xa, inhibits thrombin formation catalyzed by prothrombinase without obscuring the active site of Xa within the enzyme complex. Selective inhibition of protein substrate cleavage arises from the ability of the aptamer to bind to factor Xa and exclude interactions between the proteinase and cofactor within prothrombinase. Competition for enzyme complex assembly results from the binding of RNA11F7t to factor Xa with nanomolar affinity in a Ca2+-dependent interaction. RNA11F7t binds equivalently to the zymogen factor X as well as derivatives lacking gamma-carboxyglutamic acid residues, strong Ca2+-dependence of the binding ofRNA1F7t); Homo sapiens [Buddai 2010]
- RPR120844 (potent direct inhibitor, overview over effects in vivo); Homo sapiens [Leadley 2001b]
- RPR128515 (compound contains a benzamidine moiety and surrogate of the basic group, binds in a canonical fashion typical for synthetic serine protease inhibitors, no direct hydrogen bonding with the carboxylate of Asp189 at the bottom of the S1 pocket, binding mode and inhibition mechanism; i.e. 3-[(3'-aminomethyl-biphenyl-4-carbonyl)-amino]-2-(3-carbamimidoyl-benzyl)-butyric acid methyl ester); Homo sapiens [Maignan 2000]
- RPR131247 (compound contains a benzamidine moiety and surrogate of the basic group, binds in a canonical fashion typical for synthetic serine protease inhibitors, no direct hydrogen bonding with the carboxylate of Asp189 at the bottom of the S1 pocket, binding mode and inhibition mechanism); Homo sapiens [Maignan 2000]
- RPR132747 (i.e. 3-[4-(6-chloro-benzo[b]thiophene-2-sulfonyl)-2-oxo-piperazin-1-ylmethyl]-benzamidine, non-peptide inhibitor based on a sulfonylpiperazinone scaffold); Homo sapiens [Maignan 2000]
- RPR200095 (i.e. 4-[4-(6-chloro-benzo[b]thiophene-2-sulfonyl)-2-oxo-piperazin-1-ylmethyl]-benzamidine); Homo sapiens [Maignan 2000]
- RPR208566 (potent direct inhibitor, overview over effects in vivo); Homo sapiens [Leadley 2001b]
- RPR208707 (compound contains a benzamidine moiety and surrogate of the basic group, binds in a canonical fashion typical for synthetic serine protease inhibitors, no direct hydrogen bonding with the carboxylate of Asp189 at the bottom of the S1 pocket, binding mode and inhibition mechanism); Homo sapiens [Maignan 2000]
- RPR208815 (compound contains a benzamidine moiety and surrogate of the basic group, binds in a canonical fashion typical for synthetic serine protease inhibitors, no direct hydrogen bonding with the carboxylate of Asp189 at the bottom of the S1 pocket, binding mode and inhibition mechanism); Homo sapiens [Maignan 2000]
- RPR208944 (i.e. 4-(6-chloro-benzo[b]thiophene-2-sulfonyl)-1-[1-(2-hydroxy-ethyl)-1H-pyrrolo[3,2-c]pyridin-2-ylmethyl]-piperazin-2-one); Homo sapiens [Maignan 2000]
- RPR209685 (i.e. 4-[2-(5-chloro-thiophen-2-yl)-ethenesulfonyl]-1-(1H-pyrrolo[3,2-c]pyridin-2-ylmethyl)-piperazin-2-one); Homo sapiens [Maignan 2000]
- SK549 (potent direct inhibitor, overview over effects in vivo); Homo sapiens [Leadley 2001b]
- Soybean trypsin inhibitor (complete inhibition of factor Xa and 5% inhibition of prothrombinase complex activity at 0.01 mg/ml); Mus musculus [Chan 2002]
- Soybean trypsin inhibitor (factor Xa-trypsin hybrid mutants); Homo sapiens [Lorentsen 2003]
- SR90107A/ORG31540 (synthetic pentasaccharide, selective, antithrombin-III dependent factor Xa inhibitor, inhibition of platelet and fibrin deposition onshunts in vivo, prevention of thrombosis); Homo sapiens [Leadley 2001b]
- TAK-442; Homo sapiens [Yang 2015]
- TAK-442 (a xaban, specific for factor Xa); Homo sapiens [de Candia 2009a]
- TAK-442 (efficacy and safety in oral application, overview); Homo sapiens [Perzborn 2009]
- TAK-442 (potent factor Xa/prothrombinase inhibitor, acts synergistically with aspirin or clopidogrel in preventing arterial thrombosis and whole blood coagulation. TAK-442, aspirin, or clopidogrel alone have no significant effect on thrombus formation, whereas the combination of TAK-442 with aspirin and clopidogrel remarkably prolonge the time to thrombus formation without additional significant prolongation of bleeding time); Rattus norvegicus [Konishi 2010]
- tanogitran (a direct FXa inhibitor); Homo sapiens [Pinto 2010]
- tert-butyl [(3S,4R)-1-(2-[[2-fluoro-4-(2-oxopyridin-1(2H)-yl)phenyl]amino]-2-oxoethyl)-4-(trifluoromethyl)pyrrolidin-3-yl]carbamate; Homo sapiens [de Candia 2009a]
- tert-butyl N-(3-carbamimidoylbenzoyl)-D-tyrosinate; Homo sapiens [Pinto 2010]
- TFPIalpha; Homo sapiens [Verhoef 2017]
- therostasin (highly specific, natural, tight-binding inhibitor, 5200fold purified from the rhynchobdellid leech Theromyzon tessulatum, DNA and amino acid sequence determination and analysis, protein of 8990 Da encoded by 825 bp, SwissProt accession number P82355, GenBank accession number AF239803, causes a 4fold increase in blood clotting velocity); Mammalia [Chopin 2000]
- tick anticoagulant peptide (TAP); Mus musculus, Homo sapiens [Shinagawa 2007, Borensztajn 2007]
- tick anticoagulant peptide (a slow, tight-binding specific inhibitor. The inhibitor is purified from extracts of Ornithodoros moubata); Homo sapiens [Waxman 4962]
- tick anticoagulant peptide (i.e. TAP, 60 amino acid peptide, isolated from the tick Ornithodoros moubata, reversible, slow, tight-binding inhibitor, short-term inhibition of clot-associated procoagulant activity in vitro and in vivo); Homo sapiens [Leadley 2001b]
- tick anticoagulant peptide inhibition is thermodynamically favored when the enzyme is assembled in the prothrombinase complex; Bos taurus [Krishnaswamy 1994]
- tirofiban (glycoprotein IIb/IIIa receptor-antagonist, 16.9% inhibition at 0.042 mM in absence of heparin, 48% inhibition at 0.14 mM in presence of heparin 1 U/ml); Homo sapiens [Li 2000]
- tissue factor pathway inhibitor; Homo sapiens [Franssen 1997]
- tissue factor pathway inhibitor (i.e. TFPI, plasma fXa inhibitor); Homo sapiens [Manithody 2002]
- trans-N'-[2-[(5-chloropyridin-2-yl)carbamoyl]-5-(dihydroxymethyl)-1-benzofuran-3-yl]-N,N-dimethylcyclohexane-1,4-dicarboxamide; Homo sapiens [de Candia 2009a]
- trimethylphenylammonium (i.e. TMPA, strong and highly specific inhibition, inhibits substrate hydrolysis competitively, does not inhibit the binding of 4-aminobenzamidine to the S1-pocket, and is positively linked to Na+ binding rsulting in 10fold increase in binding of inhibitor at 0.15 M Na+, interacts with Y99, F174, and W215 via van der Waals interactions, and the charged amine coupling electrostatically with the carboxylates of E97); Homo sapiens [Monnaie 2000]
- Triton X-100 (complete inactivation at 0.05%); Mus musculus [Pejler 2000]
- Trypsin; Homo sapiens [Pinto 2006]
- VGY-000010; Homo sapiens [Ilin 2019]
- VGY-000014; Homo sapiens [Ilin 2019]
- VGY-000046; Homo sapiens [Ilin 2019]
- VGY-000049; Homo sapiens [Ilin 2019]
- VGY-000060; Homo sapiens [Ilin 2019]
- VGY-000063; Homo sapiens [Ilin 2019]
- VGY-000073; Homo sapiens [Ilin 2019]
- VGY-0006201; Homo sapiens [Ilin 2019]
- VGY-0006208; Homo sapiens [Ilin 2019]
- VGY-0006212; Homo sapiens [Ilin 2019]
- VGY-0224586; Homo sapiens [Ilin 2019]
- VGY-0224865; Homo sapiens [Ilin 2019]
- VGY-0224867; Homo sapiens [Ilin 2019]
- VGY-0224887; Homo sapiens [Ilin 2019]
- VGY-0224908; Homo sapiens [Ilin 2019]
- VGY-0224909; Homo sapiens [Ilin 2019]
- VGY-0224918; Homo sapiens [Ilin 2019]
- VGY-0224933; Homo sapiens [Ilin 2019]
- VGY-0224945; Homo sapiens [Ilin 2019]
- VGY-0224950; Homo sapiens [Ilin 2019]
- VGY-0224963; Homo sapiens [Ilin 2019]
- VGY-0224989; Homo sapiens [Ilin 2019]
- VGY-0225108; Homo sapiens [Ilin 2019]
- Viperidae snake venom group IIA secreted phospholipases A2 (i.e. SVPLA2, different isoforms, overview, FXa strong-binding SVPLA2s CBc, MtxII, CbII and CBa2 inactivate factor Xa by direct binding and by interacting with FXa by the non-catalytic phospholipid-independent mechanism, identification of the potential FXa binding site, overview); Homo sapiens [Faure 2007]
- vitamin K (induction of enzyme activity); Mus musculus [Pejler 2000]
- warfarin; Homo sapiens [Leadley 2001b, Rauch 2010, Zikria 2009, Steffel 2009]
- warfarin (62% inhibition at 0.02 mg/ml after 3 h, and 90% after 20 h); Mus musculus [Pejler 2000]
- warfarin (a vitamin K antagonist, inhibits factors Xa and VII, and thrombin); Homo sapiens [de Candia 2009a]
- YM-150 (a xaban, specific for factor Xa); Homo sapiens [de Candia 2009a]
- YM-222714; Homo sapiens [Yang 2015]
- YM-22714; Homo sapiens [Ishihara 2015]
- YM-60828; Homo sapiens [de Candia 2009a]
- YM-60828 (potent direct inhibitor, overview over effects in vivo); Homo sapiens [Leadley 2001b]
- YM150 (a direct inhibitor of factor Xa, requires oraladministration,bleeding rate is 11.8-23.5%); Homo sapiens [Imberti 2009]
- YM150 (efficacy and safety in oral application, overview); Homo sapiens [Perzborn 2009]
- ZK-807191 (a dihydrochloride salt of fidexaban); Homo sapiens [Pinto 2010]
- ZK-816042 (CI-1031, 183305-24-0, amidine-imidazole inhibitor, inhibitor conformation and binding mode to the enzyme is investigated by NMR structure determination of the lyophilized enzyme-inhibitor complex formed in presence of stabilizing excipients); Homo sapiens [Studelska 2003]

Ki:
- Ki values for derivatives of (R)-2-(3-adamant-1-yl-oxycarbonylamino)-3-(3-carbimidoylphenyl)-N-aryl-propionamides and (R)-2-(3-adamant-1-yl-ureido)-3-(3-carbimidoylphenyl)-N-aryl-propionamides, overview; Bos taurus [Mueller 2002]
- inactivation kinetics of wild-type and mutant antithrombins; Homo sapiens [Rezaie 2001]
- inhibition kinetics; Homo sapiens [Monnaie 2000]
- kinetics; Homo sapiens [Harrison 2002]
- rapid inhibition kinetic studies, wild-type and mutant antithrombins, overview; Homo sapiens [Izaguirre 2007]
- the Gla-domainless factor Xa shows a higher Ki in presence of phospholipids; Homo sapiens [Liang 2003]
- 0.000000005 mM for 2-(3-carbamimidoyl-phenyl)-5-methyl-2H-pyrazole-3-carboxylic acid (3-fluoro-2'-sulfamoyl-biphenyl-4-yl)-amide; Homo sapiens [Pinto 2001]
- 0.000000005 mM for 2-(3-carbamimidoyl-phenyl)-5-trifluoromethyl-2H-pyrazole-3-carboxylic acid (3-fluoro-2'-methanesulfonyl-biphenyl-4-yl)-amide (below); Homo sapiens [Pinto 2001]
- 0.000000005 mM for 2-(3-carbamimidoyl-phenyl)-5-trifluoromethyl-2H-pyrazole-3-carboxylic acid (3-fluoro-2'-sulfamoyl-biphenyl-4-yl)-amide (below); Homo sapiens [Pinto 2001]
- 0.000000005 mM for 3-chloro-N-[4-chloro-2-[(5-chloropyridin-2-yl)carbamoyl]-6-methoxyphenyl]-4-[[2-(methylamino)-1H-imidazol-1-yl]methyl]thiophene-2-carboxamide (pH and temperature not specified in the publication); Homo sapiens [Pinto 2010]
- 0.000000007 mM for 2-(3-carbamimidoyl-phenyl)-5-methyl-2H-pyrazole-3-carboxylic acid [5-(2-sulfamoyl-phenyl)-pyridin-2-yl]-amide; Homo sapiens [Pinto 2001]
- 0.000000007 mM for 3-chloro-N-(4-chloro-2-([(5-chloro-2-pyridinyl)amino]carbonyl)-6-methoxyphenyl)-4-([(4,5-dihydro-2-oxazolyl)methylamino]methyl)-2-thiophenecarboxamide; Homo sapiens [Adler 2002]
- 0.000000008 mM for 1-(3-[amino(imino)methyl]phenyl)-N-[2'-(methylsulfonyl)-[1,1'-biphenyl]-4-yl]-3-methyl-1H-pyrazole-5-carboxamide; Homo sapiens [Pinto 2001]
- 0.000000008 mM for 2-(3-carbamimidoyl-phenyl)-5-trifluoromethyl-2H-pyrazole-3-carboxylic acid (2'-methanesulfonyl-biphenyl-4-yl)-amide; Homo sapiens [Pinto 2001]
- 0.000000009 mM for 2-(3-carbamimidoyl-phenyl)-5-methyl-2H-pyrazole-3-carboxylic acid (3-chloro-2'-sulfamoyl-biphenyl-4-yl)-amide; Homo sapiens [Pinto 2001]
- 0.000000009 mM for 2-(3-carbamimidoyl-phenyl)-5-trifluoromethyl-2H-pyrazole-3-carboxylic acid [5-(2-sulfamoyl-phenyl)-pyridin-2-yl]-amide; Homo sapiens [Pinto 2001]
- 0.00000001 mM for 2-(3-carbamimidoyl-phenyl)-5-methyl-2H-pyrazole-3-carboxylic acid (3-bromo-2'-sulfamoyl-biphenyl-4-yl)-amide; Homo sapiens [Pinto 2001]
- 0.00000001 mM for 2-(3-carbamimidoyl-phenyl)-5-trifluoromethyl-2H-pyrazole-3-carboxylic acid [5-(2-sulfamoyl-phenyl)-pyrimidin-2-yl]-amide; Homo sapiens [Pinto 2001]
- 0.000000013 mM for 1-(3-[amino(imino)methyl]phenyl)-N-[2'-(aminosulfonyl)-[1,1'-biphenyl]-4-yl]-3-methyl-1H-pyrazole-5-carboxamide; Homo sapiens [Pinto 2001]
- 0.000000013 mM for 1-(3-carbamimidoylphenyl)-3-methyl-N-(2'-sulfamoylbiphenyl-4-yl)-1H-pyrazole-5-carboxamide (pH and temperature not specified in the publication); Homo sapiens [Pinto 2010]
- 0.000000013 mM for 1-[3-(aminomethyl)phenyl]-N-[3-fluoro-(2'-(methylsulfonyl))-[1,1'-biphenyl]-4-yl]-3-(trifluoromethyl)-1H-pyrazole-5-carboxamide; Homo sapiens [Pinto 2001]
- 0.000000015 mM for 1-(3-[amino(imino)methyl]phenyl)-N-[2'-(aminosulfonyl)-[1,1'-biphenyl]-4-yl]-3-(trifluoromethyl)-1H-pyrazole-5-carboxamide trifluoro acetic acid salt; Homo sapiens [Pinto 2001]
- 0.000000016 mM for 6-chloro-N-[1-[2-fluoro-4-(2-oxopyridin-1(2H)-yl)phenyl]-2-oxopiperidin-3-yl]thieno[2,3-b]pyridine-2-sulfonamide; Homo sapiens [Smallheer 2008]
- 0.000000016 mM for apixaban (25°C); Oryctolagus cuniculus [Wong 2008b]
- 0.00000002 mM for 2-(3-carbamimidoyl-phenyl)-5-methyl-2H-pyrazole-3-carboxylic acid (3-fluoro-2'-methanesulfonyl-biphenyl-4-yl)-amide; Homo sapiens [Pinto 2001]
- 0.00000002 mM for N2-[(6-chloronaphthalen-2-yl)sulfonyl]-N-[2-(dimethylamino)ethyl]-N2-[1-[2-fluoro-4-(2-oxopyridin-1(2H)-yl)phenyl]-2-oxopiperidin-3-yl]-N-methylglycinamide; Homo sapiens [Smallheer 2008]
- 0.000000021 mM for 1-(4-methoxyphenyl)-6-[4-[1-(pyrrolidin-1-ylmethyl)cyclopropyl]phenyl]-3-(trifluoromethyl)-1,4,5,6-tetrahydro-7H-pyrazolo[3,4-c]pyridin-7-one; Homo sapiens [Qiao 2008]
- 0.00000003 mM for 1-(3-amino-1,2-benzoxazol-5-yl)-6-(2'-[[(3R)-3-hydroxypyrrolidin-1-yl]methyl]biphenyl-4-yl)-3-(trifluoromethyl)-1,4,5,6-tetrahydro-7H-pyrazolo[3,4-c]pyridin-7-one (pH and temperature not specified in the publication); Homo sapiens [Pinto 2010]
- 0.00000003 mM for BMS-740808; Homo sapiens [Pinto 2006]
- 0.000000034 mM for therostasin; Mammalia [Chopin 2000]
- 0.000000035 mM for 6-(4-[1-[(dimethylamino)methyl]cyclopropyl]phenyl)-1-(4-methoxyphenyl)-3-(trifluoromethyl)-1,4,5,6-tetrahydro-7H-pyrazolo[3,4-c]pyridin-7-one; Homo sapiens [Qiao 2008]
- 0.000000038 mM for 6-[4-(1-[[(3R)-3-hydroxypyrrolidin-1-yl]methyl]cyclopropyl)phenyl]-1-(4-methoxyphenyl)-3-(trifluoromethyl)-1,4,5,6-tetrahydro-7H-pyrazolo[3,4-c]pyridin-7-one; Homo sapiens [Qiao 2008]
- 0.00000004 mM for 1-(3-[amino(imino)methyl]phenyl)-N-[2'-(trifluoromethyl)-[1,1'-biphenyl]-4-yl]-3-methyl-1H-pyrazole-5-carboxamide; Homo sapiens [Pinto 2001]
- 0.00000004 mM for 1-(3-amino-1,2-benzisoxazol-5-yl)-6-[2'-[(dimethylamino)methyl]biphenyl-4-yl]-3-(trifluoromethyl)-1,4,5,6-tetrahydro-7H-pyrazolo[3,4-c]pyridin-7-one; Homo sapiens [Pinto 2006]
- 0.000000041 mM for 2-(3-carbamimidoyl-phenyl)-5-methyl-2H-pyrazole-3-carboxylic acid [5-(2-sulfamoyl-phenyl)-pyrimidin-2-yl]-amide; Homo sapiens [Pinto 2001]
- 0.000000042 mM for 1-(4-methoxyphenyl)-6-[4-(1-[[(1-methylethyl)amino]methyl]cyclopropyl)phenyl]-3-(trifluoromethyl)-1,4,5,6-tetrahydro-7H-pyrazolo[3,4-c]pyridin-7-one; Homo sapiens [Qiao 2008]
- 0.000000043 mM for methyl N-[(6-chlorothieno[2,3-b]pyridin-2-yl)sulfonyl]-N-[2-oxo-1-[4-(2-oxopyridin-1(2H)-yl)phenyl]piperidin-3-yl]glycinate; Homo sapiens [Smallheer 2008]
- 0.00000005 mM for 6-chloro-N-[2-oxo-1-[4-(2-oxopyridin-1(2H)-yl)phenyl]piperidin-3-yl]thieno[2,3-b]pyridine-2-sulfonamide; Homo sapiens [Smallheer 2008]
- 0.000000054 mM for 1-(4-methoxyphenyl)-6-(4-[1-[(methylamino)methyl]cyclopropyl]phenyl)-3-(trifluoromethyl)-1,4,5,6-tetrahydro-7H-pyrazolo[3,4-c]pyridin-7-one; Homo sapiens [Qiao 2009]
- 0.000000055 mM for 1-(4-methoxyphenyl)-6-(4-[1-[(methylamino)methyl]cyclopropyl]phenyl)-7-oxo-4,5,6,7-tetrahydro-1H-pyrazolo[3,4-c]pyridine-3-carboxamide; Homo sapiens [Qiao 2009]
- 0.000000057 mM for 5-chloro-N-(5-chloropyridin-2-yl)-3-methoxy-2-[[4-(2-oxopiperidin-1-yl)benzoyl]amino]benzamide (pH and temperature not specified in the publication); Homo sapiens [Pinto 2010]
- 0.00000006 mM for 5-butyl-2-(3-carbamimidoyl-phenyl)-2H-pyrazole-3-carboxylic acid (2'-sulfamoyl-biphenyl-4-yl)-amide; Homo sapiens [Pinto 2001]
- 0.000000064 mM for 1-(4-methoxyphenyl)-6-[4-[1-(morpholin-4-ylmethyl)cyclopropyl]phenyl]-3-(trifluoromethyl)-1,4,5,6-tetrahydro-7H-pyrazolo[3,4-c]pyridin-7-one; Homo sapiens [Qiao 2008]
- 0.000000074 mM for 1-(4-methoxyphenyl)-7-oxo-6-[4-[1-(pyrrolidin-1-ylmethyl)cyclopropyl]phenyl]-4,5,6,7-tetrahydro-1H-pyrazolo[3,4-c]pyridine-3-carboxamide; Homo sapiens [Qiao 2009]
- 0.00000008 mM for 1-(4-methoxyphenyl)-7-oxo-6-[4-(2-oxopiperidin-1-yl)phenyl]-4,5,6,7-tetrahydro-1H-pyrazolo[3,4-c]pyridine-3-carboxamide (pH and temperature not specified in the publication); Homo sapiens [Pinto 2010]
- 0.00000008 mM for apixaban; Homo sapiens [Quan 2010]
- 0.00000008 mM for apixaban (25°C); Homo sapiens [Wong 2008b]
- 0.00000009 mM for tissue factor pathway inhibitor (recombinant mutant R150A, 22°C); Homo sapiens [Manithody 2002]
- 0.0000001 mM for 6-chloro-N-[1-[3-fluoro-2'-(methylsulfonyl)biphenyl-4-yl]-2-oxopyrrolidin-3-yl]naphthalene-2-sulfonamide (pH and temperature not specified in the publication); Homo sapiens [Pinto 2010]
- 0.0000001 mM for Ancylostoma ceylanicum anticoagulant peptide 1 (25°C); Homo sapiens [Harrison 2002]

Enzyme: EC 3.4.21.6: coagulation factor Xa.

References:
[Franssen 1997] Franssen, J.; Salemink, I.; Willems, G.M.; Wun, T.C.; Hemker, H.C.; Lindhout, T. Prothrombinase is protected from inactivation by tissue factor pathway inhibitor: competition between prothrombin and inhibitor (1997), Biochem. J., 323, 33-37.
[Krishnaswamy 1994] Krishnaswamy, S.; Vlasuk, G.P.; Bergum, P.W. Assembly of the prothrombinase complex enhances the inhibition of bovine factor Xa by tick anticoagulant peptide (1994), Biochemistry, 33, 7897-7907.
[Waxman 4962] Waxman, L.; Smith, D.E.; Arcuri, K.E.; Vlasuk, G.P. Tick anticoagulant peptide (TAP) is a novel inhibitor of blood coagulation factor Xa [published erratum appears in Science 1990 Jun 22;248(4962):1473 (1990), Science, 248, 593-596.
[Liang 2003] Liang, A.M.; Light, D.R.; Kochanny, M.; Rumennik, G.; Trinh, L.; Lentz, D.; Post, J.; Morser, J.; Snider, M. Discovery and characterization of a potent and selective non-amidine inhibitor of human factor Xa (2003), Biochem. Pharmacol., 65, 1407-1418.
[Monnaie 2000] Monnaie, D.; Arosio, D.; Griffon, N.; Rose, T.; Rezaie, A.R.; Di Cera, E. Identification of a binding site for quaternary amines in factor Xa (2000), Biochemistry, 39, 5349-5354.
[Adler 2002] Adler, M.; Kochanny, M.J.; Ye, B.; Rumennik, G.; Light, D.R.; Biancalana, S.; Whitlow, M. Crystal structures of two potent nonamidine inhibitors bound to factor Xa (2002), Biochemistry, 41, 15514-15523.
[Manithody 2002] Manithody, C.; Yang, L.; Rezaie, A.R. Role of basic residues of the autolysis loop in the catalytic function of factor Xa (2002), Biochemistry, 41, 6780-6788.
[Studelska 2003] Studelska, D.R.; McDowell, L.M.; Adler, M.; O'Connor, R.D.; Mehta, A.K.; Guilford, W.J.; Dallas, J.L.; Arnaiz, D.; Light, D.R.; Schaefer, J. Conformation of a bound inhibitor of blood coagulant factor Xa (2003), Biochemistry, 42, 7942-7949.
[Rezaie 2001] Rezaie, A.R.; Yang, L. Probing the molecular basis of factor Xa specificity by mutagenesis of the serpin, antithrombin (2001), Biochim. Biophys. Acta, 1528, 167-176.
[Mueller 2002] Mueller, M.M.; Sperl, S.; Sturzebecher, J.; Bode, W.; Moroder, L. (R)-3-amidinophenylalanine-derived inhibitors of factor Xa with a novel active-site binding mode (2002), Biol. Chem., 383, 1185-1191.
[Leadley 2001b] Leadley, R.J., Jr. Coagulation factor Xa inhibition: biological background and rationale (2001), Curr. Top. Med. Chem., 1, 151-159.
[Chopin 2000] Chopin, V.; Salzet, M.; Baert, J.L.; Vandenbulcke, F.; Sautiere, P.E.; Kerckaert, J.P.; Malecha, J. Therostasin, a novel clotting factor Xa inhibitor from the rhynchobdellid leech, Theromyzon tessulatum (2000), J. Biol. Chem., 275, 32701-32707.
[Harrison 2002] Harrison, L.M.; Nerlinger, A.; Bungiro, R.D.; Cordova, J.L.; Kuzmic, P.; Cappello, M. Molecular characterization of Ancylostoma inhibitors of coagulation factor Xa. Hookworm anticoagulant activity in vitro predicts parasite bloodfeeding in vivo (2002), J. Biol. Chem., 277, 6223-6229.
[Chan 2002] Chan, C.W.; Chan, M.W.; Liu, M.; Fung, L.; Cole, E.H.; Leibowitz, J.L.; Marsden, P.A.; Clark, D.A.; Levy, G.A. Kinetic analysis of a unique direct prothrombinase, fgl2, and identification of a serine residue critical for the prothrombinase activity (2002), J. Immunol., 168, 5170-5177.
[Maignan 2000] Maignan, S.; Guilloteau, J.P.; Pouzieux, S.; Choi-Sledeski, Y.M.; Becker, M.R.; Klein, S.I.; Ewing, W.R.; Pauls, H.W.; Spada, A.P.; Mikol, V. Crystal structures of human factor Xa complexed with potent inhibitors (2000), J. Med. Chem., 43, 3226-3232.
[Pinto 2001] Pinto, D.J.; Orwat, M.J.; Wang, S.; Fevig, J.M.; Quan, M.L.; Amparo, E.; Cacciola, J.; Rossi, K.A.; Alexander, R.S.; Smallwood, A.M.; Luettgen, J.M.; Liang, L.; Aungst, B.J.; Wright, M.R.; Knabb, R.M.; Wong, P.C.; Wexler, R.R.; Lam, P.Y. Discovery of 1-[3-(aminomethyl)phenyl]-N-3-fluoro-[2'-(methylsulfonyl)-[1,1'-biphenyl]-4 -yl]-3-(trifluoromethyl)-1H-pyrazole-5-carboxamide (DPC423), a highly potent, selective, and orally bioavailable inhibitor of blood coagulation factor Xa (2001), J. Med. Chem., 44, 566-578.
[Li 2000] Li, Y.; Spencer, F.A.; Ball, S.; Becker, R.C. Inhibition of platelet-dependent prothrombinase activity and thrombin generation by glycoprotein IIb/IIIa receptor-directed antagonists: potential contributing mechanism of benefit in acute coronary syndromes (2000), J. Thromb. Thrombolysis, 10, 69-76.
[Lorentsen 2003] Lorentsen, R.H.; Moller, C.H.; Etzerodt, M.; Thogersen, H.C.; Holtet, T.L. Substrate turnover and inhibitor binding as selection parameters in directed evolution of blood coagulation factor Xa (2003), Org. Biomol. Chem., 1, 1657-1663.
[Pejler 2000] Pejler, G.; Lunderius, C.; Tomasini-Johansson, B. Macrophages synthesize factor X and secrete factor X/Xa-containing prothrombinase activity into the surrounding medium (2000), Thromb. Haemost., 84, 429-435.
[Shinagawa 2007] Shinagawa, K.; Martin, J.A.; Ploplis, V.A.; Castellino, F.J. Coagulation factor Xa modulates airway remodeling in a murine model of asthma (2007), Am. J. Respir. Crit. Care Med., 175, 136-143.
[Fevig 2006] Fevig, J.M.; Cacciola, J.; Buriak, J.; Rossi, K.A.; Knabb, R.M.; Luettgen, J.M.; Wong, P.C.; Bai, S.A.; Wexler, R.R.; Lam, P.Y. Preparation of 1-(4-methoxyphenyl)-1H-pyrazolo[4,3-d]pyrimidin-7(6H)-ones as potent, selective and bioavailable inhibitors of coagulation factor Xa (2006), Bioorg. Med. Chem. Lett., 16, 3755-3760.
[Pinto 2006] Pinto, D.J.; Galemmo, R.A.; Quan, M.L.; Orwat, M.J.; Clark, C.; Li, R.; Wells, B.; Woerner, F.; Alexander, R.S.; Rossi, K.A.; Smallwood, A.; Wong, P.C.; Luettgen, J.M.; Rendina, A.R.; Knabb, R.M.; He, K.; Wexler, R.R.; Lam, P.Y. Discovery of potent, efficacious, and orally bioavailable inhibitors of blood coagulation factor Xa with neutral P1 moieties (2006), Bioorg. Med. Chem. Lett., 16, 5584-5589.
[Smallheer 2008] Smallheer, J.M.; Wang, S.; Laws, M.L.; Nakajima, S.; Hu, Z.; Han, W.; Jacobson, I.; Luettgen, J.M.; Rossi, K.A.; Rendina, A.R.; Knabb, R.M.; Wexler, R.R.; Lam, P.Y.; Quan, M.L. Sulfonamidolactam inhibitors of coagulation factor Xa (2008), Bioorg. Med. Chem. Lett., 18, 2428-2433.
[Faure 2007] Faure, G.; Gowda, V.T.; Maroun, R.C. Characterization of a human coagulation factor Xa-binding site on Viperidae snake venom phospholipases A2 by affinity binding studies and molecular bioinformatics (2007), BMC Struct. Biol., 7, 82.
[Borensztajn 2007] Borensztajn, K.S.; Bijlsma, M.F.; Groot, A.P.; Brueggemann, L.W.; Versteeg, H.H.; Reitsma, P.H.; Peppelenbosch, M.P.; Spek, C.A. Coagulation factor Xa drives tumor cells into apoptosis through BH3-only protein Bim up-regulation (2007), Exp. Cell Res., 313, 2622-2633.
[Norstrom 2006] Norstrom, E.A.; Tran, S.; Steen, M.; Dahlbaeck, B. Effects of factor Xa and protein S on the individual activated protein C-mediated cleavages of coagulation factor Va (2006), J. Biol. Chem., 281, 31486-31494.
[Izaguirre 2007] Izaguirre, G.; Swanson, R.; Raja, S.M.; Rezaie, A.R.; Olson, S.T. Mechanism by which exosites promote the inhibition of blood coagulation proteases by heparin-activated antithrombin (2007), J. Biol. Chem., 282, 33609-33622.
[Fiore 2009] Fiore, M.M.; Mackie, I.J. Dual effect of platelet factor 4 on the activities of factor Xa (2009), Biochem. Biophys. Res. Commun., 379, 1072-1075.
[Sun 2009] Sun, W.; Eriksson, A.S.; Schedin-Weiss, S. Heparin enhances the inhibition of factor Xa by protein C inhibitor in the presence but not in the absence of Ca2+ (2009), Biochemistry, 48, 1094-1098.
[Qiao 2008] Qiao, J.X.; Cheney, D.L.; Alexander, R.S.; Smallwood, A.M.; King, S.R.; He, K.; Rendina, A.R.; Luettgen, J.M.; Knabb, R.M.; Wexler, R.R.; Lam, P.Y. Achieving structural diversity using the perpendicular conformation of alpha-substituted phenylcyclopropanes to mimic the bioactive conformation of ortho-substituted biphenyl P4 moieties: discovery of novel, highly potent inhibitors of Factor Xa (2008), Bioorg. Med. Chem. Lett., 18, 4118-4123.
[Qiao 2009] Qiao, J.X.; King, S.R.; He, K.; Wong, P.C.; Rendina, A.R.; Luettgen, J.M.; Xin, B.; Knabb, R.M.; Wexler, R.R.; Lam, P.Y. Highly efficacious factor Xa inhibitors containing alpha-substituted phenylcycloalkyl P4 moieties (2009), Bioorg. Med. Chem. Lett., 19, 462-468.
[Huang 2008] Huang, X.; Swanson, R.; Broze, G.J.; Olson, S.T. Kinetic characterization of the protein Z-dependent protease inhibitor reaction with blood coagulation factor Xa (2008), J. Biol. Chem., 283, 29770-29783.
[Rohde 2008] Rohde, G. Determination of rivaroxaban - a novel, oral, direct Factor Xa inhibitor - in human plasma by high-performance liquid chromatography-tandem mass spectrometry (2008), J. Chromatogr. B, 872, 43-50.
[Wong 2008b] Wong, P.C.; Crain, E.J.; Xin, B.; Wexler, R.R.; Lam, P.Y.; Pinto, D.J.; Luettgen, J.M.; Knabb, R.M. Apixaban, an oral, direct and highly selective factor Xa inhibitor: in vitro, antithrombotic and antihemostatic studies (2008), J. Thromb. Haemost., 6, 820-829.
[Rauch 2010] Rauch, U. Rivaroxaban - once daily, oral, direct factor Xa inhibition compared with vitamin K antagonism for prevention of stroke and embolism trial in atrial fibrillation: rationale and design of the ROCKET AF study (2010), Am. Heart J., 159, 340-347.e1.
[Perzborn 2010] Perzborn, E.; Roehrig, S.; Straub, A.; Kubitza, D.; Mueck, W.; Laux, V. Rivaroxaban: a new oral factor Xa inhibitor (2010), Arterioscler. Thromb. Vasc. Biol., 30, 376-381.
[Quan 2010] Quan, M.L.; Pinto, D.J.; Rossi, K.A.; Sheriff, S.; Alexander, R.S.; Amparo, E.; Kish, K.; Knabb, R.M.; Luettgen, J.M.; Morin, P.; Smallwood, A.; Woerner, F.J.; Wexler, R.R. Phenyltriazolinones as potent factor Xa inhibitors (2010), Bioorg. Med. Chem. Lett., 20, 1373-1377.
[Zhao 2009] Zhao, X.; Sun, P.; Zhou, Y.; Liu, Y.; Zhang, H.; Mueck, W.; Kubitza, D.; Bauer, R.J.; Zhang, H.; Cui, Y. Safety, pharmacokinetics and pharmacodynamics of single/multiple doses of the oral, direct factor Xa inhibitor rivaroxaban in healthy Chinese subjects (2009), Br. J. Clin. Pharmacol., 68, 77-88.
[Zikria 2009] Zikria, J.C.; Ansell, J. Oral anticoagulation with factor Xa and thrombin inhibitors: on the threshold of change (2009), Curr. Opin. Hematol., 16, 347-356.
[Lang 2009] Lang, D.; Freudenberger, C.; Weinz, C. In vitro metabolism of rivaroxaban, an oral, direct factor Xa inhibitor, in liver microsomes and hepatocytes of rats, dogs, and humans (2009), Drug Metab. Dispos., 37, 1046-1055.
[Weinz 2009] Weinz, C.; Schwarz, T.; Kubitza, D.; Mueck, W.; Lang, D. Metabolism and excretion of rivaroxaban, an oral, direct factor Xa inhibitor, in rats, dogs, and humans (2009), Drug Metab. Dispos., 37, 1056-1064.
[de Candia 2009a] de Candia, M.; Lopopolo, G.; Altomare, C. Novel factor Xa inhibitors: a patent review (2009), Expert Opin. Ther. Pat., 19, 1535-1580.
[Gan 2009] Gan, W.; Deng, L.; Yang, C.; He, Q.; Hu, J.; Yin, H.; Jin, X.; Lu, C.; Wu, Y.; Peng, L. An anticoagulant peptide from the human hookworm, Ancylostoma duodenale that inhibits coagulation factors Xa and XIa (2009), FEBS Lett., 583, 1976-1980.
[Perzborn 2009] Perzborn, E. Factor Xa inhibitors - new anticoagulants for secondary haemostasis (2009), Hamostaseologie, 29, 260-267.
[Imberti 2009] Imberti, D.; DallAsta, C.; Pierfranceschi, M.G. Oral factor Xa inhibitors for thromboprophylaxis in major orthopedic surgery: a review (2009), Intern. Emerg. Med., 4, 471-477.
[Buddai 2010] Buddai, S.K.; Layzer, J.M.; Lu, G.; Rusconi, C.P.; Sullenger, B.A.; Monroe, D.M.; Krishnaswamy, S. An anticoagulant RNA aptamer that inhibits proteinase-cofactor interactions within prothrombinase (2010), J. Biol. Chem., 285, 5212-5223.
[Steffel 2009] Steffel, J.; Luescher, T.F. Novel anticoagulants in clinical development: focus on factor Xa and direct thrombin inhibitors (2009), J. Cardiovasc. Med., 10, 616-623.
[Chandrasekaran 2009] Chandrasekaran, V.; Lee, C.J.; Lin, P.; Duke, R.E.; Pedersen, L.G. A computational modeling and molecular dynamics study of the Michaelis complex of human protein Z-dependent protease inhibitor (ZPI) and factor Xa (FXa) (2009), J. Mol. Model., 15, 897-911.
[Konishi 2010] Konishi, N.; Hiroe, K.; Kawamura, M. Synergistic effect of a factor Xa inhibitor, TAK-442, and antiplatelet agents on whole blood coagulation and arterial thrombosis in rats (2010), Thromb. Res., 126, 124-129.
[Young 2011] Young, R.J.; Adams, C.; Blows, M.; Brown, D.; Burns-Kurtis, C.L.; Chan, C.; Chaudry, L.; Convery, M.A.; Davies, D.E.; Exall, A.M.; Foster, G.; Harling, J.D.; Hortense, E.; Irvine, S.; Irving, W.R.; Jackson, S.; Kleanthous, S.; Pateman, A.J.; Patikis, A.N.; Roethka, T.J.; Senger, S.; Stelman, G.J.; Toomey, J.R. Structure and property based design of factor Xa inhibitors: pyrrolidin-2-ones with aminoindane and phenylpyrrolidine P4 motifs (2011), Bioorg. Med. Chem. Lett., 21, 1582-1587.
[Kroh 2011] Kroh, H.K.; Panizzi, P.; Tchaikovski, S.; Baird, T.R.; Wei, N.; Krishnaswamy, S.; Tans, G.; Rosing, J.; Furie, B.; Furie, B.C.; Bock, P.E. Active site-labeled prothrombin inhibits prothrombinase in vitro and thrombosis in vivo (2011), J. Biol. Chem., 286, 23345-23356.
[Pinto 2010] Pinto, D.; Smallheer, J.; Cheney, D.; Knabb, R.; Wexler, R. Factor Xa inhibitors: Next-generation antithrombotic agents (2010), J. Med. Chem., 53, 6243-6274.
[Ishihara 2015] Ishihara, T.; Koga, Y.; Iwatsuki, Y.; Hirayama, F. Identification of potent orally active factor Xa inhibitors based on conjugation strategy and application of predictable fragment recommender system (2015), Bioorg. Med. Chem., 23, 277-289.
[Bukowska 2013] Bukowska, A.; Zacharias, I.; Weinert, S.; Skopp, K.; Hartmann, C.; Huth, C.; Goette, A. Coagulation factor Xa induces an inflammatory signalling by activation of protease-activated receptors in human atrial tissue (2013), Eur. J. Pharmacol., 718, 114-123.
[Dhar 2018] Dhar, A.; Sadiq, F.; Anstee, Q.M.; Levene, A.P.; Goldin, R.D.; Thursz, M.R. Thrombin and factor Xa link the coagulation system with liver fibrosis (2018), BMC Gastroenterol., 18, 60 .
[Yang 2015] Yang, J.; Su, G.; Ren, Y.; Chen, Y. Synthesis of 3,4-diaminobenzoyl derivatives as factor Xa inhibitors (2015), Eur. J. Med. Chem., 101, 41-51 .
[Ilin 2019] Ilin, I.; Lipets, E.; Sulimov, A.; Kutov, D.; Shikhaliev, K.; Potapov, A.; Krysin, M.; Zubkov, F.; Sapronova, L.; Ataullakhanov, F.; Sulimov, V. New factor Xa inhibitors based on 1,2,3,4-tetrahydroquinoline developed by molecular modelling (2019), J. Mol. Graph. Model., 89, 215-224 .
[Verhoef 2017] Verhoef, D.; Visscher, K.M.; Vosmeer, C.R.; Cheung, K.L.; Reitsma, P.H.; Geerke, D.P.; Bos, M.H.A. Engineered factor Xa variants retain procoagulant activity independent of direct factor Xa inhibitors (2017), Nat. Commun., 8, 528 .